Gluconeogenesis in Cenarchaeum symbiosum

Class: Carbohydrate biosynthesis

Member: Triosephosphate isomerase, gene tpiA, UniProt O74067, EC 5.3.1.1
  D-glyceraldehyde 3-phosphate = dihydroxyacetone phosphate [RHEA:18585]
  Location: Cytoplasm
  Evidence for the pathway: by sequence model
